RET: innate immunity interactions
Curated in InnateDB. Organism: Homo sapiens.

IKBKG interacts with RET (physical association). protein array, PMID 20098747